Magnetite Nanoparticles (part 6 of 6)
Mus musculus, Comparative Toxicogenomics Database, MeSH D058185

- [Succimer binds to Magnetite Nanoparticles] which results in increased expression of TCN2 mRNA (PMID 21641980)
- [Succimer co-treated with Magnetite Nanoparticles] results in increased expression of TCN2 mRNA (PMID 26378955)
- [Succimer binds to Magnetite Nanoparticles] which results in decreased expression of TET2 mRNA (PMID 21641980)
- [Succimer co-treated with Magnetite Nanoparticles] affects the expression of TET2 mRNA (PMID 26378955)
- [Succimer binds to Magnetite Nanoparticles] which results in decreased expression of TFDP2 mRNA (PMID 21641980)
- [Succimer binds to Magnetite Nanoparticles] which results in increased expression of TFEC mRNA (PMID 21641980)
- Deferoxamine affects the reaction [Magnetite Nanoparticles results in decreased expression of TFRC mRNA] (PMID 23086747)
- [Magnetite Nanoparticles co-treated with Succimer] results in decreased expression of TFRC mRNA (PMID 25522732)
- [Succimer binds to Magnetite Nanoparticles] which results in decreased expression of TFRC mRNA (PMID 21641980, 23086747)
- [Succimer binds to Magnetite Nanoparticles] which results in decreased expression of TGFBR1 mRNA (PMID 21641980)
- [Succimer co-treated with Magnetite Nanoparticles] results in decreased expression of TGFBR1 mRNA (PMID 26378955)
- [Succimer binds to Magnetite Nanoparticles] which results in decreased expression of TGFBR2 mRNA (PMID 21641980)
- [Succimer co-treated with Magnetite Nanoparticles] results in decreased expression of TGFBR2 mRNA (PMID 26378955)
- [Succimer binds to Magnetite Nanoparticles] which results in decreased expression of TGM2 mRNA (PMID 21641980)
- [Succimer co-treated with Magnetite Nanoparticles] results in decreased expression of TGM2 mRNA (PMID 26378955)
- [Succimer binds to Magnetite Nanoparticles] which results in decreased expression of THOC1 mRNA (PMID 21641980)
- [Succimer binds to Magnetite Nanoparticles] which results in decreased expression of THOC2 mRNA (PMID 21641980)
- [Succimer binds to Magnetite Nanoparticles] which results in decreased expression of TIAL1 mRNA (PMID 21641980)
- [Succimer binds to Magnetite Nanoparticles] which results in decreased expression of TIFA mRNA (PMID 21641980)
- [Succimer binds to Magnetite Nanoparticles] which results in decreased expression of TIFAB mRNA (PMID 21641980)
- [Succimer binds to Magnetite Nanoparticles] which results in decreased expression of TIMM9 mRNA (PMID 21641980)
- [Succimer co-treated with Magnetite Nanoparticles] results in decreased expression of TIMM9 mRNA (PMID 26378955)
- [Magnetite Nanoparticles co-treated with ferric oxide] results in increased expression of TIMP1 mRNA (PMID 20540983)
- [Succimer co-treated with Magnetite Nanoparticles] results in decreased expression of TIPARP mRNA (PMID 26378955)
- [Succimer binds to Magnetite Nanoparticles] which results in increased expression of TLCD2 mRNA (PMID 21641980)
- [Succimer binds to Magnetite Nanoparticles] which results in decreased expression of TLR4 mRNA (PMID 21641980)
- [Succimer binds to Magnetite Nanoparticles] which results in decreased expression of TLR7 mRNA (PMID 21641980)
- [Succimer binds to Magnetite Nanoparticles] which results in decreased expression of TM9SF3 mRNA (PMID 21641980)
- [Succimer binds to Magnetite Nanoparticles] which results in increased expression of TMED10 mRNA (PMID 21641980)
- [Succimer binds to Magnetite Nanoparticles] which results in increased expression of TMEM140 mRNA (PMID 21641980)
- [Succimer binds to Magnetite Nanoparticles] which results in decreased expression of TMEM170B mRNA (PMID 21641980)
- [Succimer binds to Magnetite Nanoparticles] which results in increased expression of TMEM171 mRNA (PMID 21641980)
- [Succimer binds to Magnetite Nanoparticles] which results in increased expression of TMEM202 mRNA (PMID 21641980)
- [Succimer binds to Magnetite Nanoparticles] which results in decreased expression of TMEM38B mRNA (PMID 21641980)
- [Succimer binds to Magnetite Nanoparticles] which results in decreased expression of TMEM41B mRNA (PMID 21641980)
- [Succimer binds to Magnetite Nanoparticles] which results in decreased expression of TMEM51 mRNA (PMID 21641980)
- [Succimer binds to Magnetite Nanoparticles] which results in decreased expression of TMEM86A mRNA (PMID 21641980)
- [Succimer binds to Magnetite Nanoparticles] which results in decreased expression of TMPO mRNA (PMID 21641980)
- [Succimer co-treated with Magnetite Nanoparticles] results in increased expression of TMPRSS4 mRNA (PMID 26378955)
- [Magnetite Nanoparticles co-treated with ferric oxide] results in increased expression of TNF protein (PMID 20540983)
- Magnetite Nanoparticles results in increased expression of and results in increased secretion of TNF protein (PMID 29738787)
- [Succimer binds to Magnetite Nanoparticles] which results in increased expression of TNF mRNA (PMID 21641980)
- [Succimer co-treated with Magnetite Nanoparticles] results in increased expression of TNF mRNA (PMID 26378955)
- [Succimer binds to Magnetite Nanoparticles] which results in increased expression of TNFAIP2 mRNA (PMID 21641980)
- [Succimer co-treated with Magnetite Nanoparticles] results in increased expression of TNFAIP3 mRNA (PMID 26378955)
- [Succimer co-treated with Magnetite Nanoparticles] results in increased expression of TNFAIP8 mRNA (PMID 26378955)
- [Succimer binds to Magnetite Nanoparticles] which results in increased expression of TNFRSF1B mRNA (PMID 21641980)
- [Succimer binds to Magnetite Nanoparticles] which results in increased expression of TNFSF12 mRNA (PMID 21641980)
- [Succimer binds to Magnetite Nanoparticles] which results in increased expression of TNIP1 mRNA (PMID 21641980)
- [Succimer binds to Magnetite Nanoparticles] which results in decreased expression of TNRC6B mRNA (PMID 21641980)
- [Succimer binds to Magnetite Nanoparticles] which results in decreased expression of TOPBP1 mRNA (PMID 21641980)
- [Succimer binds to Magnetite Nanoparticles] which results in increased expression of TPBG mRNA (PMID 21641980)
- [Succimer binds to Magnetite Nanoparticles] which results in increased expression of TRAF1 mRNA (PMID 21641980)
- [Succimer binds to Magnetite Nanoparticles] which results in decreased expression of TRAF3IP1 mRNA (PMID 21641980)
- [Succimer binds to Magnetite Nanoparticles] which results in increased expression of TRAF5 mRNA (PMID 21641980)
- [Succimer co-treated with Magnetite Nanoparticles] results in increased expression of TRAF5 mRNA (PMID 26378955)
- [Succimer binds to Magnetite Nanoparticles] which results in increased expression of TREX1 mRNA (PMID 21641980)
- [Succimer co-treated with Magnetite Nanoparticles] results in increased expression of TREX1 mRNA (PMID 26378955)
- [Succimer binds to Magnetite Nanoparticles] which results in decreased expression of TRF mRNA (PMID 21641980, 23086747)
- [Succimer co-treated with Magnetite Nanoparticles] results in decreased expression of TRF mRNA (PMID 26378955)
- [Succimer co-treated with Magnetite Nanoparticles] results in increased expression of TRIM16 mRNA (PMID 26378955)
- [Succimer co-treated with Magnetite Nanoparticles] results in decreased expression of TRIM2 mRNA (PMID 26378955)
- [Succimer binds to Magnetite Nanoparticles] which results in increased expression of TRIM30A mRNA (PMID 21641980)
- [Succimer binds to Magnetite Nanoparticles] which results in decreased expression of TRIM37 mRNA (PMID 21641980)
- [Succimer co-treated with Magnetite Nanoparticles] results in decreased expression of TRIM37 mRNA (PMID 26378955)
- [Succimer binds to Magnetite Nanoparticles] which results in decreased expression of TRIM44 mRNA (PMID 21641980)
- [Succimer co-treated with Magnetite Nanoparticles] results in decreased expression of TRIM44 mRNA (PMID 26378955)
- [Succimer co-treated with Magnetite Nanoparticles] results in increased expression of TRIM6 mRNA (PMID 26378955)
- [Succimer binds to Magnetite Nanoparticles] which results in decreased expression of TRIP11 mRNA (PMID 21641980)
- [Succimer binds to Magnetite Nanoparticles] which results in decreased expression of TRMT6 mRNA (PMID 21641980)
- [Succimer binds to Magnetite Nanoparticles] which results in decreased expression of TRP53INP1 mRNA (PMID 21641980)
- [Succimer binds to Magnetite Nanoparticles] which results in decreased expression of TRPC2 mRNA (PMID 21641980)
- [Succimer co-treated with Magnetite Nanoparticles] results in decreased expression of TRPM7 mRNA (PMID 26378955)
- [Succimer binds to Magnetite Nanoparticles] which results in decreased expression of TRPS1 mRNA (PMID 21641980)
- [Succimer co-treated with Magnetite Nanoparticles] results in decreased expression of TRPS1 mRNA (PMID 26378955)
- [Succimer binds to Magnetite Nanoparticles] which results in increased expression of TSC22D1 mRNA (PMID 21641980)
- [Succimer binds to Magnetite Nanoparticles] which results in decreased expression of TSC22D3 mRNA (PMID 21641980)
- [Succimer binds to Magnetite Nanoparticles] which results in decreased expression of TSPAN14 mRNA (PMID 21641980)
- [Succimer binds to Magnetite Nanoparticles] which results in increased expression of TSPOAP1 mRNA (PMID 21641980)
- [Succimer binds to Magnetite Nanoparticles] which results in decreased expression of TTC14 mRNA (PMID 21641980)
- [Succimer co-treated with Magnetite Nanoparticles] results in decreased expression of TTC3 mRNA (PMID 26378955)
- [Succimer binds to Magnetite Nanoparticles] which results in decreased expression of TTC7 mRNA (PMID 21641980)
- [Succimer binds to Magnetite Nanoparticles] which results in decreased expression of TTLL11 mRNA (PMID 21641980)
- [Succimer binds to Magnetite Nanoparticles] which results in increased expression of TTLL11 mRNA (PMID 21641980)
- [Succimer binds to Magnetite Nanoparticles] which results in decreased expression of TUG1 mRNA (PMID 21641980)
- [Succimer binds to Magnetite Nanoparticles] which results in increased expression of TXN1 mRNA (PMID 21641980)
- [Succimer binds to Magnetite Nanoparticles] which results in increased expression of TXNDC15 mRNA (PMID 21641980)
- [Succimer binds to Magnetite Nanoparticles] which results in decreased expression of UBA3 mRNA (PMID 21641980)
- [Succimer binds to Magnetite Nanoparticles] which results in increased expression of UBA7 mRNA (PMID 21641980)
- [Succimer binds to Magnetite Nanoparticles] which results in decreased expression of UBAP2L mRNA (PMID 21641980)
- [Succimer co-treated with Magnetite Nanoparticles] results in decreased expression of UBE2I mRNA (PMID 26378955)
- [Succimer binds to Magnetite Nanoparticles] which results in increased expression of UBE2L6 mRNA (PMID 21641980)
- [Succimer co-treated with Magnetite Nanoparticles] results in increased expression of UBE2L6 mRNA (PMID 26378955)
- [Succimer binds to Magnetite Nanoparticles] which results in decreased expression of UBR3 mRNA (PMID 21641980)
- [Succimer co-treated with Magnetite Nanoparticles] results in decreased expression of UBR3 mRNA (PMID 26378955)
- [Succimer binds to Magnetite Nanoparticles] which results in decreased expression of UBXN2B mRNA (PMID 21641980)
- [Succimer binds to Magnetite Nanoparticles] which results in increased expression of UCP2 mRNA (PMID 21641980)
- [Succimer co-treated with Magnetite Nanoparticles] results in decreased expression of UNC13A mRNA (PMID 26378955)
- [Succimer binds to Magnetite Nanoparticles] which results in decreased expression of UNG mRNA (PMID 21641980)
- [Succimer binds to Magnetite Nanoparticles] which results in decreased expression of UPF2 mRNA (PMID 21641980)
- [Succimer binds to Magnetite Nanoparticles] which results in increased expression of UPP1 mRNA (PMID 21641980)
- [Succimer binds to Magnetite Nanoparticles] which results in decreased expression of USP1 mRNA (PMID 21641980)
- [Succimer co-treated with Magnetite Nanoparticles] results in decreased expression of USP1 mRNA (PMID 26378955)
- [Succimer binds to Magnetite Nanoparticles] which results in increased expression of USP18 mRNA (PMID 21641980)
- [Succimer binds to Magnetite Nanoparticles] which results in decreased expression of USP2 mRNA (PMID 21641980)
- [Succimer co-treated with Magnetite Nanoparticles] results in decreased expression of USP2 mRNA (PMID 26378955)
- [Succimer binds to Magnetite Nanoparticles] which results in decreased expression of USP34 mRNA (PMID 21641980)
- [Succimer co-treated with Magnetite Nanoparticles] results in decreased expression of USP34 mRNA (PMID 26378955)
- [Succimer co-treated with Magnetite Nanoparticles] results in decreased expression of USP37 mRNA (PMID 26378955)
- [Succimer binds to Magnetite Nanoparticles] which results in decreased expression of USP9X mRNA (PMID 21641980)
- [Succimer co-treated with Magnetite Nanoparticles] affects the expression of USP9X mRNA (PMID 26378955)
- [Succimer binds to Magnetite Nanoparticles] which results in decreased expression of VCF2 mRNA (PMID 21641980)
- [Succimer binds to Magnetite Nanoparticles] which results in decreased expression of VCPIP1 mRNA (PMID 21641980)
- [Succimer co-treated with Magnetite Nanoparticles] results in decreased expression of VCPIP1 mRNA (PMID 26378955)
- [Succimer co-treated with Magnetite Nanoparticles] results in increased expression of VEGFA mRNA (PMID 26378955)
- [Succimer binds to Magnetite Nanoparticles] which results in increased expression of VEGFC mRNA (PMID 21641980)
- [Succimer binds to Magnetite Nanoparticles] which results in decreased expression of VPS18 mRNA (PMID 21641980)
- [Succimer co-treated with Magnetite Nanoparticles] results in decreased expression of VPS18 mRNA (PMID 26378955)
- [Succimer binds to Magnetite Nanoparticles] which results in decreased expression of VPS41 mRNA (PMID 21641980)
- [Succimer co-treated with Magnetite Nanoparticles] results in decreased expression of VPS41 mRNA (PMID 26378955)
- [Succimer binds to Magnetite Nanoparticles] which results in decreased expression of VPS50 mRNA (PMID 21641980)
- [Succimer co-treated with Magnetite Nanoparticles] results in increased expression of VWF mRNA (PMID 26378955)
- [Succimer binds to Magnetite Nanoparticles] which results in decreased expression of WDHD1 mRNA (PMID 21641980)
- [Succimer binds to Magnetite Nanoparticles] which results in decreased expression of WDPCP mRNA (PMID 21641980)
- [Succimer binds to Magnetite Nanoparticles] which results in decreased expression of WDR12 mRNA (PMID 21641980)
- [Succimer binds to Magnetite Nanoparticles] which results in decreased expression of WDR26 mRNA (PMID 21641980)
- [Succimer binds to Magnetite Nanoparticles] which results in decreased expression of WIPF1 mRNA (PMID 21641980)
- [Succimer binds to Magnetite Nanoparticles] which results in increased expression of WWOX mRNA (PMID 21641980)
- [Succimer binds to Magnetite Nanoparticles] which results in decreased expression of WWP1 mRNA (PMID 21641980)
- [Succimer binds to Magnetite Nanoparticles] which results in increased expression of XAF1 mRNA (PMID 21641980)
- [Succimer co-treated with Magnetite Nanoparticles] results in increased expression of XAF1 mRNA (PMID 26378955)
- [Succimer co-treated with Magnetite Nanoparticles] results in decreased expression of XRN2 mRNA (PMID 26378955)
- [Succimer binds to Magnetite Nanoparticles] which results in increased expression of XYLT2 mRNA (PMID 21641980)
- [Succimer binds to Magnetite Nanoparticles] which results in increased expression of ZBP1 mRNA (PMID 21641980)
- [Succimer binds to Magnetite Nanoparticles] which results in decreased expression of ZBTB20 mRNA (PMID 21641980)
- [Succimer co-treated with Magnetite Nanoparticles] affects the expression of ZBTB20 mRNA (PMID 26378955)
- [Succimer binds to Magnetite Nanoparticles] which results in increased expression of ZBTB32 mRNA (PMID 21641980)
- [Succimer co-treated with Magnetite Nanoparticles] results in increased expression of ZBTB32 mRNA (PMID 26378955)
- [Succimer binds to Magnetite Nanoparticles] which results in decreased expression of ZBTB4 mRNA (PMID 21641980)
- [Succimer co-treated with Magnetite Nanoparticles] results in decreased expression of ZBTB4 mRNA (PMID 26378955)
- [Succimer co-treated with Magnetite Nanoparticles] results in decreased expression of ZBTB7A mRNA (PMID 26378955)
- [Succimer co-treated with Magnetite Nanoparticles] results in decreased expression of ZBTB8A mRNA (PMID 26378955)
- [Succimer co-treated with Magnetite Nanoparticles] results in decreased expression of ZC3H11A mRNA (PMID 26378955)
- [Succimer binds to Magnetite Nanoparticles] which results in increased expression of ZC3H12A mRNA (PMID 21641980)
- [Succimer co-treated with Magnetite Nanoparticles] results in increased expression of ZC3H12A mRNA (PMID 26378955)
- [Succimer binds to Magnetite Nanoparticles] which results in increased expression of ZC3H12C mRNA (PMID 21641980)
- [Succimer co-treated with Magnetite Nanoparticles] results in increased expression of ZC3H12C mRNA (PMID 26378955)
- [Succimer co-treated with Magnetite Nanoparticles] affects the expression of ZC3H13 mRNA (PMID 26378955)
- [Succimer co-treated with Magnetite Nanoparticles] results in decreased expression of ZC3H15 mRNA (PMID 26378955)
- [Succimer co-treated with Magnetite Nanoparticles] results in decreased expression of ZCCHC7 mRNA (PMID 26378955)
- [Succimer binds to Magnetite Nanoparticles] which results in decreased expression of ZDHHC14 mRNA (PMID 21641980)
- [Succimer co-treated with Magnetite Nanoparticles] results in decreased expression of ZDHHC14 mRNA (PMID 26378955)
- [Succimer co-treated with Magnetite Nanoparticles] affects the expression of ZDHHC2 mRNA (PMID 26378955)
- [Succimer co-treated with Magnetite Nanoparticles] results in decreased expression of ZEB2 mRNA (PMID 26378955)
- [Succimer co-treated with Magnetite Nanoparticles] results in increased expression of ZFC3H1 mRNA (PMID 26378955)
- [Succimer binds to Magnetite Nanoparticles] which results in decreased expression of ZFHX4 mRNA (PMID 21641980)
- [Succimer co-treated with Magnetite Nanoparticles] results in decreased expression of ZFHX4 mRNA (PMID 26378955)
- [Succimer co-treated with Magnetite Nanoparticles] results in decreased expression of ZFP101 mRNA (PMID 26378955)
- [Succimer binds to Magnetite Nanoparticles] which results in decreased expression of ZFP148 mRNA (PMID 21641980)
- [Succimer co-treated with Magnetite Nanoparticles] results in decreased expression of ZFP148 mRNA (PMID 26378955)
- [Succimer co-treated with Magnetite Nanoparticles] results in increased expression of ZFP185 mRNA (PMID 26378955)
- [Succimer binds to Magnetite Nanoparticles] which results in decreased expression of ZFP207 mRNA (PMID 21641980)
- [Succimer co-treated with Magnetite Nanoparticles] results in decreased expression of ZFP207 mRNA (PMID 26378955)
- [Succimer binds to Magnetite Nanoparticles] which results in decreased expression of ZFP266 mRNA (PMID 21641980)
- [Succimer binds to Magnetite Nanoparticles] which results in decreased expression of ZFP267 mRNA (PMID 21641980)
- [Succimer co-treated with Magnetite Nanoparticles] results in decreased expression of ZFP267 mRNA (PMID 26378955)
- [Succimer binds to Magnetite Nanoparticles] which results in decreased expression of ZFP280D mRNA (PMID 21641980)
- [Succimer co-treated with Magnetite Nanoparticles] results in decreased expression of ZFP292 mRNA (PMID 26378955)
- [Succimer co-treated with Magnetite Nanoparticles] results in decreased expression of ZFP296 mRNA (PMID 26378955)
- [Succimer binds to Magnetite Nanoparticles] which results in decreased expression of ZFP329 mRNA (PMID 21641980)
- [Succimer co-treated with Magnetite Nanoparticles] affects the expression of ZFP329 mRNA (PMID 26378955)
- [Succimer binds to Magnetite Nanoparticles] which results in increased expression of ZFP36 mRNA (PMID 21641980)
- [Succimer co-treated with Magnetite Nanoparticles] results in increased expression of ZFP36 mRNA (PMID 26378955)
- [Succimer binds to Magnetite Nanoparticles] which results in decreased expression of ZFP367 mRNA (PMID 21641980)
- [Succimer co-treated with Magnetite Nanoparticles] results in decreased expression of ZFP367 mRNA (PMID 26378955)
- [Succimer binds to Magnetite Nanoparticles] which results in decreased expression of ZFP422-PS mRNA (PMID 21641980)
- [Succimer co-treated with Magnetite Nanoparticles] results in decreased expression of ZFP422-PS mRNA (PMID 26378955)
- [Succimer binds to Magnetite Nanoparticles] which results in increased expression of ZFP444 mRNA (PMID 21641980)
- [Succimer co-treated with Magnetite Nanoparticles] results in increased expression of ZFP444 mRNA (PMID 26378955)
- [Succimer co-treated with Magnetite Nanoparticles] results in decreased expression of ZFP445 mRNA (PMID 26378955)
- [Succimer co-treated with Magnetite Nanoparticles] results in decreased expression of ZFP458 mRNA (PMID 26378955)
- [Succimer binds to Magnetite Nanoparticles] which results in decreased expression of ZFP503 mRNA (PMID 21641980)
- [Succimer co-treated with Magnetite Nanoparticles] results in decreased expression of ZFP503 mRNA (PMID 26378955)
- [Succimer binds to Magnetite Nanoparticles] which results in decreased expression of ZFP638 mRNA (PMID 21641980)
- [Succimer co-treated with Magnetite Nanoparticles] results in decreased expression of ZFP638 mRNA (PMID 26378955)
- [Succimer co-treated with Magnetite Nanoparticles] results in decreased expression of ZFP644 mRNA (PMID 26378955)
- [Succimer binds to Magnetite Nanoparticles] which results in decreased expression of ZFP68 mRNA (PMID 21641980)
- [Succimer co-treated with Magnetite Nanoparticles] results in decreased expression of ZFP68 mRNA (PMID 26378955)
- [Succimer co-treated with Magnetite Nanoparticles] results in increased expression of ZFP729A mRNA (PMID 26378955)
- [Succimer binds to Magnetite Nanoparticles] which results in increased expression of ZFP799 mRNA (PMID 21641980)
- [Succimer co-treated with Magnetite Nanoparticles] results in increased expression of ZFP799 mRNA (PMID 26378955)
- [Succimer co-treated with Magnetite Nanoparticles] results in decreased expression of ZFP800 mRNA (PMID 26378955)
- [Succimer binds to Magnetite Nanoparticles] which results in increased expression of ZFP811 mRNA (PMID 21641980)
- [Succimer co-treated with Magnetite Nanoparticles] results in increased expression of ZFP811 mRNA (PMID 26378955)
- [Succimer co-treated with Magnetite Nanoparticles] results in decreased expression of ZFP871 mRNA (PMID 26378955)
- [Succimer binds to Magnetite Nanoparticles] which results in decreased expression of ZFP930 mRNA (PMID 21641980)
- [Succimer binds to Magnetite Nanoparticles] which results in decreased expression of ZFP932 mRNA (PMID 21641980)
- [Succimer binds to Magnetite Nanoparticles] which results in decreased expression of ZFP946 mRNA (PMID 21641980)
- [Succimer binds to Magnetite Nanoparticles] which results in decreased expression of ZFP955B mRNA (PMID 21641980)
- [Succimer co-treated with Magnetite Nanoparticles] results in decreased expression of ZFR mRNA (PMID 26378955)
- [Succimer binds to Magnetite Nanoparticles] which results in decreased expression of ZFYVE21 mRNA (PMID 21641980)
- [Succimer co-treated with Magnetite Nanoparticles] results in decreased expression of ZFYVE21 mRNA (PMID 26378955)
- [Succimer binds to Magnetite Nanoparticles] which results in decreased expression of ZIK1 mRNA (PMID 21641980)
- [Succimer co-treated with Magnetite Nanoparticles] affects the expression of ZIK1 mRNA (PMID 26378955)
- [Succimer binds to Magnetite Nanoparticles] which results in decreased expression of ZKSCAN1 mRNA (PMID 21641980)
- [Succimer co-treated with Magnetite Nanoparticles] results in decreased expression of ZKSCAN1 mRNA (PMID 26378955)
- [Succimer binds to Magnetite Nanoparticles] which results in increased expression of ZKSCAN14 mRNA (PMID 21641980)
- [Succimer co-treated with Magnetite Nanoparticles] results in increased expression of ZKSCAN14 mRNA (PMID 26378955)
- [Succimer co-treated with Magnetite Nanoparticles] results in decreased expression of ZMYM3 mRNA (PMID 26378955)
- [Succimer binds to Magnetite Nanoparticles] which results in increased expression of ZMYND15 mRNA (PMID 21641980)
- [Succimer co-treated with Magnetite Nanoparticles] results in increased expression of ZMYND15 mRNA (PMID 26378955)
- [Succimer binds to Magnetite Nanoparticles] which results in decreased expression of ZMYND19 mRNA (PMID 21641980)
- [Succimer co-treated with Magnetite Nanoparticles] results in decreased expression of ZMYND19 mRNA (PMID 26378955)
- [Succimer co-treated with Magnetite Nanoparticles] results in decreased expression of ZMYND8 mRNA (PMID 26378955)
- [Succimer binds to Magnetite Nanoparticles] which results in increased expression of ZNRF1 mRNA (PMID 21641980)
- [Succimer co-treated with Magnetite Nanoparticles] results in increased expression of ZNRF1 mRNA (PMID 26378955)
- [Succimer binds to Magnetite Nanoparticles] which results in decreased expression of ZNRF2 mRNA (PMID 21641980)
- [Succimer co-treated with Magnetite Nanoparticles] results in decreased expression of ZNRF2 mRNA (PMID 26378955)
- [Succimer binds to Magnetite Nanoparticles] which results in decreased expression of ZRANB1 mRNA (PMID 21641980)
- [Succimer co-treated with Magnetite Nanoparticles] results in decreased expression of ZRANB1 mRNA (PMID 26378955)

Effects on cell and tissue processes:
- Magnetite Nanoparticles results in decreased ATP biosynthetic process, in Pulmonary Alveoli, Macrophages, Cell Line (PMID 24525745)
- Magnetite Nanoparticles results in decreased cell population proliferation, in Pulmonary Alveoli, Macrophages, Cell Line (PMID 24525745)
- [[[Air Pollutants results in increased abundance of Particulate Matter] which results in increased abundance of Magnetite Nanoparticles] which results in increased negative regulation of cholesterol efflux] which results in increased abundance of Cholesterol, in RAW 264.7 Cells (PMID 35913497)
- Magnetite Nanoparticles results in increased negative regulation of mitotic cell cycle, in Pulmonary Alveoli, Macrophages, Cell Line (PMID 24525745)
- Magnetite Nanoparticles results in increased nitric oxide biosynthetic process, in Pulmonary Alveoli, Macrophages, Cell Line (PMID 24525745)
- Magnetite Nanoparticles results in increased positive regulation of macrophage chemotaxis, in Lung (PMID 25266609)
- [[Air Pollutants results in increased abundance of Particulate Matter] which results in increased abundance of Magnetite Nanoparticles] which results in increased positive regulation of macrophage derived foam cell differentiation, in Aorta, Foam Cells (PMID 35913497)
- Magnetite Nanoparticles results in increased positive regulation of mitochondrial membrane potential, in RAW 264.7 Cells (PMID 29738787)
- Magnetite Nanoparticles results in increased reactive oxygen species metabolic process, in Pulmonary Alveoli, Macrophages, Cell Line (PMID 24525745)
